Organism: Homo sapiens
Source: DisGeNet, disease

Members (15):
- ABCD3, HSD17B4, PEX1, PEX10, PEX11B, PEX12, PEX13, PEX14, PEX16, PEX19, PEX2, PEX26, PEX3, PEX5, PEX6

Category: Zellweger Syndrome